9beta-Pimara-7,15-dien-19-ol (cpd21380) in ModelSEED biochemistry

formula C20H32O, charge 0, mass 288.0; SMILES C=C[C@]1(C)CC[C@@H]2C(=CC[C@H]3[C@@](C)(CO)CCC[C@]23C)C1; InChIKey DUEINKIQNGZKPL-USYVTKNRSA-N

Synonyms: (-)-9beta-pimara-7,15-dien-19-ol; (9beta)-pimara-7,15-dien-19-ol; [(1S,4aR,4bR,7R,10aR)-7-ethenyl-1,4a,7-trimethyl-1,2,3,4,4a,4b,5,6,7,8,10,10a-dodecahydrophenanthren-1-yl]methanol

KEGG C20147; MetaCyc CPD-13921; ChEBI 63656

Formed in:
- NADPH + O2 + H+ + 9beta-Pimara-7,15-diene => H2O + NADP + 9beta-Pimara-7,15-dien-19-ol (rxn16703, EC 1.14.13.144)
- O2 + 9beta-Pimara-7,15-diene + Reduced flavin <=> H2O + H+ + Flavin + 9beta-Pimara-7,15-dien-19-ol (rxn43535)
- O2 + 9beta-Pimara-7,15-diene + reduced [NADPH--hemoprotein reductase] <=> H2O + H+ + 9beta-Pimara-7,15-dien-19-ol + oxidized [NADPH--hemoprotein reductase] (rxn50041)
Consumed in:
- NADPH + O2 + H+ + 9beta-Pimara-7,15-dien-19-ol => 2 H2O + NADP + 9beta-Pimara-7,15-dien-19-al (rxn16704, EC 1.14.13.144)
- O2 + Reduced flavin + 9beta-Pimara-7,15-dien-19-ol <=> 2 H2O + H+ + Flavin + 9beta-Pimara-7,15-dien-19-al (rxn45302)
- O2 + 9beta-Pimara-7,15-dien-19-ol + reduced [NADPH--hemoprotein reductase] <=> 2 H2O + H+ + 9beta-Pimara-7,15-dien-19-al + oxidized [NADPH--hemoprotein reductase] (rxn50042)